# Targets of GUA1

Organism: Saccharomyces cerevisiae S288C
Source: Saccharomyces Genome Database

Targets (1):
- JHD2 (YJR119C), histone demethylase: chromatin immunoprecipitation-qPCR

Regulator gene: YMR217W, GMP synthase (glutamine-hydrolyzing)
